Category: Multi-pass membrane protein;Matrix side
Organism: Homo sapiens
Source: UniProt location, features

Members (3):
1. COQ2, NDUFA11, NNT